Relations of Homo sapiens IFNG-AS1 in Comparative Toxicogenomics Database, through Pathway Commons

IFNG-AS1 is affected by propofol [PMID 35238236].